Transport, extracellular in Homo sapiens (part 11 of 11)
Subsystem of Recon 2, a genome-scale metabolic model of Homo sapiens, version 2.04. It holds 1550 reactions and 255 genes.

- H+ [extracellular space] + Leucylglycine [extracellular space] → H+ [cytosol] + Leucylglycine [cytosol]. transport of Leucylglycine by the apical PEPT1 amino acid transporters across the brush border cells of the enterocytes of the intestine and renal cells, encoded by SLC15A1. PMID 7858848, 14965252, 14977407, 10330047. PEPT1 appears to transport all di- and tri- peptides across the brush border of the intestinal cells (Sareen S. Gropper, Jack L. Smith, James L. Groff (2009) Advanced nutrition and human metabolism, Wadsworth cengage learning, 5th edition, page 193). PEPT1 is expressed highly in intestinal cells where as PEPT2 is localized to renal cells (PMID: 10330047).
- H+ [extracellular space] + Leucylleucine [extracellular space] → H+ [cytosol] + Leucylleucine [cytosol]. transport of Leucylleucine by the apical PEPT1 amino acid transporters across the brush border cells of the enterocytes of the intestine and renal cells, encoded by SLC15A1. PMID 7858848, 14965252, 14977407, 10330047. PEPT1 appears to transport all di- and tri- peptides across the brush border of the intestinal cells (Sareen S. Gropper, Jack L. Smith, James L. Groff (2009) Advanced nutrition and human metabolism, Wadsworth cengage learning, 5th edition, page 193). PEPT1 is expressed highly in intestinal cells where as PEPT2 is localized to renal cells (PMID: 10330047).
- Phosphatidylcholine [cytosol] → Phosphatidylcholine [extracellular space]. PCHOLHSTDe, no gene assigned. transported in chylomicrons into lymph
- H+ [extracellular space] + L-Prolinylglycine [extracellular space] → H+ [cytosol] + L-Prolinylglycine [cytosol]. transport of Prolylglycine by the apical PEPT1 amino acid transporters across the brush border cells of the enterocytes of the intestine and renal cells, encoded by SLC15A1. PMID 7858848, 14965252, 14977407, 10330047. PEPT1 appears to transport all di- and tri- peptides across the brush border of the intestinal cells (Sareen S. Gropper, Jack L. Smith, James L. Groff (2009) Advanced nutrition and human metabolism, Wadsworth cengage learning, 5th edition, page 193). PEPT1 is expressed highly in intestinal cells where as PEPT2 is localized to renal cells (PMID: 10330047).
- 2 Sodium [extracellular space] + Adenosine [extracellular space] → 2 Sodium [cytosol] + Adenosine [cytosol]. adenosine transport (1:2 Na/Adn cotransport), encoded by SLC28A3.
- 2 Sodium [extracellular space] + Cytidine [extracellular space] → 2 Sodium [cytosol] + Cytidine [cytosol]. cytidine transport (1:2 Na/cytd cotransport), encoded by SLC28A3.
- ubiquinone-10 [extracellular space] ⇌ ubiquinone-10 [cytosol]. Transport of q10, no gene assigned.
- H+ [extracellular space] + Fe2+ [extracellular space] → H+ [cytosol] + Fe2+ [cytosol]. uptake of food iron by DMT1 transporter, encoded by SLC11A2.
- Fe3+ [cytosol] → Fe3+ [extracellular space]. transport of ferrous iron into blood, encoded by SLC40A1.
- H2O + FMN → phosphate + Riboflavin in the extracellular space. FMNALKPle, encoded by (ACP1) or (ACP1) or (ACP1) or (ALPI).
- H2O [cytosol] + ATP [cytosol] + Riboflavin [extracellular space] → ADP [cytosol] + H+ [cytosol] + phosphate [cytosol] + Riboflavin [cytosol]. riboflavin transport (ATP dependent), encoded by SLC52A3. PMID 8304455. _01-25-05 IT based on SAid et al., 1994, Am. Physiol. Soc., G15-G21.
- Riboflavin [extracellular space] ⇌ Riboflavin [cytosol]. Postulated transport reaction, no gene assigned. PMID 10049700, 10574970, 11389679, 11557028, 11564694, 12824232, 12930836, 14574404, 16288981, 911815.
- H2O [cytosol] + ATP [cytosol] + Riboflavin [cytosol] → ADP [cytosol] + H+ [cytosol] + phosphate [cytosol] + Riboflavin [extracellular space]. release of riboflavin into the portal blood., encoded by SLC52A2 or SLC52A1. PMID 21854757, 20463145. both entry and exit of riboflavin from the enterocytes in energy dependant and Na+ independant. Carrier protein mediated.
- 2 Sodium [extracellular space] + Guanosine [extracellular space] → 2 Sodium [cytosol] + Guanosine [cytosol]. guanosine transport in via sodium (1:2) symport, encoded by SLC28A3.
- 2 Sodium [extracellular space] + Inosine [extracellular space] → 2 Sodium [cytosol] + Inosine [cytosol]. inosine transport in via sodium (1:2) symport, encoded by SLC28A3.
- H2O + pantetheine → (R)-Pantothenate + cysteaminium in the extracellular space. (R)-Pantetheine Amidohydrolase (EC 3.5.1.92), no gene assigned.
- O2 + cysteaminium → H+ + Hypotaurine in the extracellular space. Cysteamine:Oxygen Oxidoreductase, Extracellular (EC 1.13.11.19), no gene assigned.
- H2O [cytosol] + ATP [cytosol] + Sodium [extracellular space] + (R)-Pantothenate [extracellular space] → ADP [cytosol] + H+ [cytosol] + phosphate [cytosol] + Sodium [cytosol] + (R)-Pantothenate [cytosol]. Pantothenate sodium symporter  II, encoded by SLC5A6. PMID 10329687, 10334869, 12646417, 15561972, 9516450. _01-25-05 based on Wang et al., JBC, 1999,1 274(21), 14875-14888. IT 03-07-05:replaced IT: now based on  Balamurugan et al, 2005, Am J Physiol Renal Physiol, 288, F823-831,2005
- Sodium [extracellular space] + (R)-Pantothenate [extracellular space] ⇌ Sodium [cytosol] + (R)-Pantothenate [cytosol]. Active transport, no gene assigned. PMID 10334869, 12603856, 17024033, 9516450.
- (R)-Pantothenate [cytosol] → (R)-Pantothenate [extracellular space]. release of pantothenate across the basolatral membrane, no gene assigned. PMID 21749321. not much is known about the pantothenic acid exit across the basolateral membrane. Diffusion reaction is hypothetical. However, uptake of pantothenate by RBCs takes place by simple diffusion (G.F.M. Ball (2006) Vitamins their role in the human body, Blackwell publishing, chapter 15, page 329.).
- H2O [cytosol] + ATP [cytosol] + 2 Sodium [extracellular space] + (R)-Pantothenate [extracellular space] → ADP [cytosol] + H+ [cytosol] + phosphate [cytosol] + 2 Sodium [cytosol] + (R)-Pantothenate [cytosol]. Pantothenate sodium symporter  II, encoded by SLC5A6.
- (R)-Pantothenate [extracellular space] ⇌ (R)-Pantothenate [cytosol]. Transport of (R)-Pantothenate, no gene assigned.
- Putrescine [extracellular space] ⇌ Putrescine [cytosol]. diffusion of putriscine into the endothelial cells, no gene assigned. PMID 9505881, 11564949. putriscine uptake by the cells via passive diffusion, reported to be more rapid at the basolateral side.
- H+ + ATP + Pantetheine 4'-phosphate ⇌ Diphosphate + Dephospho-CoA in the extracellular space. Phosphopantetheine Adenylyltransferase, Extracellular (EC 2.7.7.3), no gene assigned.
- Ubiquinol-10 [cytosol] ⇌ Ubiquinol-10 [extracellular space]. transport of ubiquinol into lymph, no gene assigned. PMID 17482886. plasma concentration of ubiquinol indicates healthy state of an individual.
- ATP [cytosol] + CoA [cytosol] + R total 2 position [extracellular space] → AMP [cytosol] + Diphosphate [cytosol] + R total 2 coenzyme A [cytosol]. uptake of Rtotal2 by enterocytes, encoded by SLC27A4. PMID 10518211, 20086080, 12856180. major intestinal fatty acid transport protein, may also act in co-ordination with acyl co-A synthetase. The transport is ATP driven, further the transporter itself has fatty acid activating enzymic properties (PMID: 12856180).
- ATP [cytosol] + CoA [cytosol] + R total 3 position [extracellular space] → AMP [cytosol] + Diphosphate [cytosol] + R total 3 Coenzyme A [cytosol]. uptake of Rtotal3 by enterocytes, encoded by SLC27A4. PMID 10518211, 20086080, 12856180. major intestinal fatty acid transport protein, may also act in co-ordination with acyl co-A synthetase. The transport is ATP driven, further the transporter itself has fatty acid activating enzymic properties (PMID: 12856180).
- S-Sulfo-L-cysteine [cytosol] ⇌ S-Sulfo-L-cysteine [extracellular space]. Exit of sulfocysteine into extra-cellular space, no gene assigned. PMID 2621485. sulfocysteine is exfreted in urine
- spermine(4+) [extracellular space] ⇌ spermine(4+) [cytosol]. absorption for spermine across the basolateral side, encoded by SLC22A1. PMID 11564949. polyamines are taken up by diffusion process, although specific carriers and para-cellular transport has also been documented.
- 2 Sodium [extracellular space] + Thymidine [extracellular space] → 2 Sodium [cytosol] + Thymidine [cytosol]. thymidine transport (1:2 Na/Thymd cotransport), encoded by SLC28A3.
- 2 Sodium [extracellular space] + Uridine [extracellular space] → 2 Sodium [cytosol] + Uridine [cytosol]. uridine transport in via sodium symport (1:2), encoded by SLC28A3.
- 3-(4-hydroxyphenyl)pyruvate [extracellular space] ⇌ 3-(4-hydroxyphenyl)pyruvate [cytosol]. Transport of 3-(4-hydroxyphenyl)pyruvate, no gene assigned.
- 3-methyl-2-oxobutanoate [extracellular space] ⇌ 3-methyl-2-oxobutanoate [cytosol]. Transport of 3-methyl-2-oxobutanoate, no gene assigned.
- 3-methyl-2-oxopentanoate [extracellular space] ⇌ 3-methyl-2-oxopentanoate [cytosol]. Transport of 3-methyl-2-oxopentanoate, no gene assigned.
- 4-methyl-2-oxopentanoate [extracellular space] ⇌ 4-methyl-2-oxopentanoate [cytosol]. Transport of 4-methyl-2-oxopentanoate, no gene assigned.
- 5-Methylthioadenosine [extracellular space] ⇌ 5-Methylthioadenosine [cytosol]. Transport of 5-S-methyl-5-thioadenosine, no gene assigned.
- 2 Sodium [extracellular space] + 5-oxoprolinate [extracellular space] ⇌ 2 Sodium [cytosol] + 5-oxoprolinate [cytosol]. Transport of 5-oxoprolinate, no gene assigned.
- S-Adenosyl-L-homocysteine [extracellular space] ⇌ S-Adenosyl-L-homocysteine [cytosol]. Transport of S-adenosyl-L-homocysteine, no gene assigned.
- 5-Amino-1-(5-Phospho-D-ribosyl)imidazole-4-carboxamide [extracellular space] ⇌ 5-Amino-1-(5-Phospho-D-ribosyl)imidazole-4-carboxamide [cytosol]. Transport of 5-amino-1-(5-phospho-D-ribosyl)imidazole-4-carboxamide(2-), no gene assigned.
- anthranilate [extracellular space] ⇌ anthranilate [cytosol]. Transport of anthranilate, no gene assigned.
- N-Carbamoyl-L-aspartate [extracellular space] ⇌ N-Carbamoyl-L-aspartate [cytosol]. Transport of N-carbamoyl-L-aspartate, no gene assigned.
- (S)-malate(2-) [extracellular space] ⇌ (S)-malate(2-) [cytosol]. Transport of L-malate, no gene assigned.
- L-iduronate [extracellular space] ⇌ L-iduronate [cytosol]. L-iduronate transport, extracellular, no gene assigned.
- 25-Hydroxyvitamin D2 [cytosol] → 25-Hydroxyvitamin D2 [extracellular space]. 25-hydroxyvitamin D2 transport from cytoplasm, no gene assigned. is found in blood --> subsequently has to be transported but how? based on Vitamins, G.F.M. Ball,2004, Blackwell publishing, 1st ed (book) pg.193 IT
- 25-Hydroxyvitamin D2 [extracellular space] → 25-Hydroxyvitamin D2 [cytosol]. 25-hydroxyvitamin D2 transport in cytoplasm, no gene assigned. PMID 12045394. is found in blood --> subsequently has to be transported but how? based on Vitamins, G.F.M. Ball,2004, Blackwell publishing, 1st ed (book) pg.193 IT. Biochemicql
- calcidiol [cytosol] → calcidiol [extracellular space]. 25-hydroxyvitamin D3 transport from cytoplasm, no gene assigned. PMID 12045394. is found in blood --> subsequently has to be transported but how? based on Vitamins, G.F.M. Ball,2004, Blackwell publishing, 1st ed (book) pg.193 IT. Biochemical
- calcidiol [extracellular space] → calcidiol [cytosol]. 25-hydroxyvitamin D3 transport in cytoplasm, encoded by (GC) and (LRP2) and (CUBN). is found in blood --> subsequently has to be transported but how? based on Vitamins, G.F.M. Ball,2004, Blackwell publishing, 1st ed (book) pg.193 IT
- H+ [extracellular space] + 4-Aminobutanoate [extracellular space] ⇌ H+ [cytosol] + 4-Aminobutanoate [cytosol]. 4-aminobutyrate reversible transport in via proton symport, encoded by SLC36A1. PMID 11390972, 11959859.
- 2 Sodium [extracellular space] + 4-Aminobutanoate [extracellular space] ⇌ 2 Sodium [cytosol] + 4-Aminobutanoate [cytosol]. 4-aminobutyrate reversible transport in via sodium symport (1:2), encoded by (SLC6A1) or (SLC6A11) or (SLC6A13) or (SLC6A12). PMID 12719981.
- H2O [cytosol] + ATP [cytosol] + 4-Aminobutanoate [cytosol] → ADP [cytosol] + H+ [cytosol] + phosphate [cytosol] + 4-Aminobutanoate [extracellular space]. GABA secretion via secretory vesicle (ATP driven), encoded by SLC32A1. PMID 12750892, 15383652. SAB This reaction represents the ATP driven secretion of glu from the cell.  It leaves out the vesicle because a compartment is not available for that. ATP demand is not known for sure stoichiometrically, but 1:1 H coupling ratio is assumed, which could translate to 3 GABA/ATP.
- adrenic acid [extracellular space] ⇌ adrenic acid [cytosol]. fatty acid transport via diffusion, no gene assigned. PMID 11788354, 12864740.
- Sodium [cytosol] + adrenic acid [cytosol] ⇌ Sodium [extracellular space] + adrenic acid [extracellular space]. fatty acid electroneutral transport, encoded by (SLC27A5) or (SLC27A2). PMID 10479480, 12856180, 15522816. electroneutral transport NJ
- arachidate [extracellular space] ⇌ arachidate [cytosol]. fatty acid transport via diffusion, no gene assigned. PMID 11788354, 12864740.
- Sodium [cytosol] + arachidate [cytosol] ⇌ Sodium [extracellular space] + arachidate [extracellular space]. fatty acid electroneutral transport, encoded by SLC27A5. PMID 10479480, 12856180, 15522816. electroneutral transport NJ
- ATP [cytosol] + CoA [cytosol] + arachidate [extracellular space] → AMP [cytosol] + Diphosphate [cytosol] + arachidyl coenzyme A [cytosol]. Uptake of arachidate by the enterocytes, no gene assigned. PMID 10518211, 20086080, 12856180.
- (+)-alpha-tocopherol [extracellular space] → (+)-alpha-tocopherol [cytosol]. alpha-Tocopherol (Vit. E) transport, encoded by (SCARB1) and (NPC1L1).
- H2O [cytosol] + ATP [cytosol] + (+)-alpha-tocopherol [cytosol] → ADP [cytosol] + H+ [cytosol] + phosphate [cytosol] + (+)-alpha-tocopherol [extracellular space]. efflux of alpha-Tocopherol into the lyphatics in chylomicrons, encoded by ABCA1. PMID 15213020, 17320165. ATP binding cassete required for efflux of the vitamin E into the lymph form the enterocytes.
- H+ [extracellular space] + Biotin [extracellular space] ⇌ H+ [cytosol] + Biotin [cytosol]. Biotin reversible transport via proton symport, encoded by SLC16A1. PMID 10510291, 12739169, 7835905, 8476015, 9508842, 9649795, 9824713.
- Biotin [cytosol] → Biotin [extracellular space]. release of biotin across the basolatral membrane, no gene assigned. PMID 1953660, 21749321, 10064315. biotin release from the enterocytes along the baso-lateral membrane is carrier protein mediated, Na+ independant and eletroneutral (exact protein involved needs to be further investigated). However pantothenic acid seems to compete with biotin for uptake. also in the presence of pantothenate, more amount of biotin exits enterocytes (PMID: 10064315).
- H2O [cytosol] + ATP [cytosol] + Sodium [extracellular space] + Biotin [extracellular space] → ADP [cytosol] + H+ [cytosol] + phosphate [cytosol] + Sodium [cytosol] + Biotin [cytosol]. Biotin transport via sodium symport, encoded by SLC5A6. PMID 10329687, 10334869, 12646417, 15561972, 9516450. _01-25-05 based on Wang et al., 1999, JBC, 274(21), 14875-14888. IT 03-07-05:replaced IT: now based on  Balamurugan et al, 2005, Am J Physiol Renal Physiol, 288, F823-831,2005
- H+ [cytosol] + Biotin [extracellular space] → H+ [extracellular space] + Biotin [cytosol]. Biotin uptake (antiport), encoded by SLC19A3. PMID 14770311, 15623830.
- H2O [cytosol] + ATP [cytosol] + 2 Sodium [extracellular space] + Biotin [extracellular space] → ADP [cytosol] + H+ [cytosol] + phosphate [cytosol] + 2 Sodium [cytosol] + Biotin [cytosol]. Biotin transport via sodium symport, encoded by SLC5A6.
- 2 Sodium [extracellular space] + creatine [extracellular space] ⇌ 2 Sodium [cytosol] + creatine [cytosol]. Creatine transport (sodium symport) (2:1), encoded by (SLC6A8) or (SLC6A10P). PMID 12719981.
- creatine [cytosol] ⇌ creatine [extracellular space]. Neurotransmitter:Sodium Symporter (NSS) TCDB:2.A.22.3.4, encoded by SLC6A8. PMID 11165387, 12110547, 12145274, 15918910, 3896131, 9386672.
- L-Carnitine [extracellular space] ⇌ L-Carnitine [cytosol]. L-carnitine reversible transport, encoded by SLC22A5. PMID 12827517, 12883891, 9933568.
- H+ [extracellular space] + L-Carnitine [cytosol] → H+ [cytosol] + L-Carnitine [extracellular space]. L-carnitine outward transport (H+ antiport), encoded by SLC22A4. PMID 12883891. SAB H+ stoichiometry unknown
- Sodium [extracellular space] + L-Carnitine [extracellular space] → Sodium [cytosol] + L-Carnitine [cytosol]. L-carnitine inward transport by Na+ symport, encoded by SLC22A5. PMID 12883891.
- cervonic acid, C22:6 n-3 [extracellular space] ⇌ cervonic acid, C22:6 n-3 [cytosol]. fatty acid transport via diffusion, no gene assigned. PMID 11788354, 12864740.
- Sodium [cytosol] + cervonic acid, C22:6 n-3 [cytosol] ⇌ Sodium [extracellular space] + cervonic acid, C22:6 n-3 [extracellular space]. fatty acid electroneutral transport, encoded by (SLC27A5) or (SLC27A2). PMID 10479480, 12856180, 15522816. electroneutral transport NJ
- glycochenodeoxycholate [extracellular space] ⇌ glycochenodeoxycholate [cytosol]. bile acid intracellular transport, no gene assigned. unknown mechanism, however bile acids need to be secreted out of the cell NJ
- H2O [cytosol] + ATP [cytosol] + glycochenodeoxycholate [cytosol] → ADP [cytosol] + H+ [cytosol] + phosphate [cytosol] + glycochenodeoxycholate [extracellular space]. ATP-binding Cassette (ABC) TCDB:3.A.1.201.2, encoded by ABCB11. PMID 14716480, 15209530, 15297262, 1599411, 17416343, 9068608.
- glycochenodeoxycholate [extracellular space] + Lepidimoide [extracellular space] → glycochenodeoxycholate [cytosol] + Lepidimoide [cytosol]. Active transport, no gene assigned. PMID 14716480, 15209530, 15297262, 1599411, 17416343, 9068608. Closed in the default model.
- 2 Sodium [extracellular space] + glycochenodeoxycholate [extracellular space] → 2 Sodium [cytosol] + glycochenodeoxycholate [cytosol]. Glycoside-Pentoside-Hexuronide (GPH):Cation Symporter TCDB:2.A.28.1.1, encoded by SLC10A1. PMID 11076396, 11819755, 17404808, 6384004.
- dihomo-gamma-linolenic acid (n-6) [extracellular space] ⇌ dihomo-gamma-linolenic acid (n-6) [cytosol]. fatty acid transport via diffusion, encoded by SLC27A5. PMID 11788354, 12864740.
- H2O [cytosol] + ATP [cytosol] + dihomo-gamma-linolenic acid (n-6) [cytosol] → ADP [cytosol] + H+ [cytosol] + phosphate [cytosol] + dihomo-gamma-linolenic acid (n-6) [extracellular space]. ATP-binding Cassette (ABC) TCDB:3.A.1.211.1, encoded by ABCA1. PMID 16858612.
- elaidate [extracellular space] ⇌ elaidate [cytosol]. fatty acid transport via diffusion, encoded by SLC27A2. PMID 11788354, 12864740.
- H2O [cytosol] + ATP [cytosol] + elaidate [cytosol] → ADP [cytosol] + H+ [cytosol] + phosphate [cytosol] + elaidate [extracellular space]. ATP-binding Cassette (ABC) TCDB:3.A.1.211.1, encoded by ABCA1. PMID 16858612.
- Sodium [cytosol] + Hexadecanoate (n-C16:0) [cytosol] ⇌ Sodium [extracellular space] + Hexadecanoate (n-C16:0) [extracellular space]. fatty acid electroneutral transport, encoded by (SLC27A1) or (SLC27A4) or (SLC27A1) or (SLC27A3). PMID 12856180, 15522816, 9878842. electroneutral transport NJ
- Hexadecanoate (n-C16:0) [extracellular space] ⇌ Hexadecanoate (n-C16:0) [cytosol]. fatty acid transport via diffusion, encoded by SLC27A5. PMID 11788354, 12864740.
- H2O [cytosol] + ATP [cytosol] + Hexadecanoate (n-C16:0) [cytosol] → ADP [cytosol] + H+ [cytosol] + phosphate [cytosol] + Hexadecanoate (n-C16:0) [extracellular space]. ATP-binding Cassette (ABC) TCDB:3.A.1.211.1, encoded by ABCA1. PMID 16858612.
- ATP [cytosol] + CoA [cytosol] + Hexadecanoate (n-C16:0) [extracellular space] → AMP [cytosol] + Diphosphate [cytosol] + Palmitoyl-CoA (n-C16:0CoA) [cytosol]. uptake of Hexadecanoate by the enterocytes (EC 6.2.1.3), encoded by SLC27A4. PMID 10518211, 20086080, 12856180. major intestinal fatty acid transport protein, may also act in co-ordination with acyl co-A synthetase. The transport is ATP driven, further the transporter itself has fatty acid activating enzymic properties (PMID: 12856180).
- Sodium [cytosol] + octadecenoate (n-C18:1) [cytosol] ⇌ Sodium [extracellular space] + octadecenoate (n-C18:1) [extracellular space]. fatty acid electroneutral transport, encoded by (SLC27A1) or (SLC27A1). PMID 12856180, 15522816. electroneutral transport NJ
- octadecenoate (n-C18:1) [extracellular space] ⇌ octadecenoate (n-C18:1) [cytosol]. fatty acid transport via diffusion, encoded by SLC27A5. PMID 11788354, 12864740.
- H2O [cytosol] + ATP [cytosol] + octadecenoate (n-C18:1) [cytosol] → ADP [cytosol] + H+ [cytosol] + phosphate [cytosol] + octadecenoate (n-C18:1) [extracellular space]. ATP-binding Cassette (ABC) TCDB:3.A.1.211.1, encoded by ABCA1. PMID 16858612.
- ATP [cytosol] + CoA [cytosol] + octadecenoate (n-C18:1) [extracellular space] → AMP [cytosol] + Diphosphate [cytosol] + Octadecenoyl-CoA (n-C18:1CoA) [cytosol]. uptake of octadecenoate by the enterocytes, encoded by SLC27A4. PMID 10518211, 20086080, 12856180. major intestinal fatty acid transport protein, may also act in co-ordination with acyl co-A synthetase. The transport is ATP driven, further the transporter itself has fatty acid activating enzymic properties (PMID: 12856180).
- Sodium [cytosol] + octadecanoate (n-C18:0) [cytosol] ⇌ Sodium [extracellular space] + octadecanoate (n-C18:0) [extracellular space]. fatty acid electroneutral transport, encoded by (SLC27A1) or (SLC27A1). PMID 12856180, 15522816. electroneutral transport NJ
- octadecanoate (n-C18:0) [extracellular space] ⇌ octadecanoate (n-C18:0) [cytosol]. fatty acid transport via diffusion, encoded by SLC27A5. PMID 11788354, 12864740.
- ATP [cytosol] + CoA [cytosol] + octadecanoate (n-C18:0) [extracellular space] → AMP [cytosol] + Diphosphate [cytosol] + Stearoyl-CoA (n-C18:0CoA) [cytosol]. uptake of octadecanoate (n-C18:0) by the enterocytes (EC 6.2.1.3), no gene assigned. PMID 10518211, 20086080, 12856180.
- Sodium [cytosol] + lignocerate [cytosol] ⇌ Sodium [extracellular space] + lignocerate [extracellular space]. fatty acid electroneutral transport, encoded by (SLC27A5) or (SLC27A2). PMID 10479480, 12856180, 15522816. electroneutral transport NJ
- lignocerate [extracellular space] ⇌ lignocerate [cytosol]. fatty acid transport via diffusion, encoded by SLC27A2. PMID 11788354, 12864740.
- H2O [cytosol] + ATP [cytosol] + lignocerate [cytosol] → ADP [cytosol] + H+ [cytosol] + phosphate [cytosol] + lignocerate [extracellular space]. ATP-binding Cassette (ABC) TCDB:3.A.1.211.1, encoded by ABCA1. PMID 16858612.
- Sodium [cytosol] + nervonate [cytosol] ⇌ Sodium [extracellular space] + nervonate [extracellular space]. fatty acid electroneutral transport, encoded by (SLC27A5) or (SLC27A2). PMID 10479480, 12856180, 15522816. electroneutral transport NJ
- nervonate [extracellular space] ⇌ nervonate [cytosol]. fatty acid transport via diffusion, no gene assigned. PMID 11788354, 12864740.
- Glycerol [cytosol] ⇌ Glycerol [extracellular space]. glycerol transport via channel, no gene assigned. PMID 9405233.
- Glycerol [extracellular space] ⇌ Glycerol [cytosol]. difussion of glycerol accross the brush border membrane, no gene assigned.
- Hexadecenoate (n-C16:1) [extracellular space] ⇌ Hexadecenoate (n-C16:1) [cytosol]. fatty acid transport via diffusion, encoded by SLC27A2. PMID 11788354, 12864740.
- H2O [cytosol] + ATP [cytosol] + Hexadecenoate (n-C16:1) [cytosol] → ADP [cytosol] + H+ [cytosol] + phosphate [cytosol] + Hexadecenoate (n-C16:1) [extracellular space]. ATP-binding Cassette (ABC) TCDB:3.A.1.211.1, encoded by ABCA1. PMID 16858612.
- histamium [extracellular space] ⇌ histamium [cytosol]. Histamine uniport, encoded by (SLC22A3) or (SLC22A2) or (SLC22A2) or (SLC22A5). PMID 12883891. SAB electrogenic, Na indepdendent & rev NJ
- H2O [cytosol] + ATP [cytosol] + histamium [cytosol] → ADP [cytosol] + H+ [cytosol] + phosphate [cytosol] + histamium [extracellular space]. Histamine secretion via secretory vesicle (ATP driven), encoded by (SLC18A1) or (SLC18A2). PMID 12827358, 15383652. SAB This reaction represents the ATP driven secretion of hista from the cell.  It leaves out the vesicle because that is not a compartment.  ATP:H ratio is assumed as 1:3 for vacuolar ATPase and substrate:h ratio is 1:2.  This gives a 3:2 ratio for substrate:ATP
- linoleate [extracellular space] ⇌ linoleate [cytosol]. Linoleic acid (n-C18:2) transport in via diffusion, encoded by SLC27A5. PMID 11788354, 12864740.
- H2O [cytosol] + ATP [cytosol] + linoleate [cytosol] → ADP [cytosol] + H+ [cytosol] + phosphate [cytosol] + linoleate [extracellular space]. ATP-binding Cassette (ABC) TCDB:3.A.1.211.1, encoded by ABCA1. PMID 16858612.
- ATP [cytosol] + CoA [cytosol] + linoleate [extracellular space] → AMP [cytosol] + Diphosphate [cytosol] + linoleic coenzyme A [cytosol]. uptake of linoleic acid by the enterocytes, encoded by SLC27A4. PMID 10518211, 20086080, 12856180. major intestinal fatty acid transport protein, may also act in co-ordination with acyl co-A synthetase. The transport is ATP driven, further the transporter itself has fatty acid activating enzymic properties (PMID: 12856180).
- alpha-linolenate [extracellular space] ⇌ alpha-linolenate [cytosol]. fatty acid transport via diffusion, encoded by SLC27A5. PMID 11788354, 12864740.
- H2O [cytosol] + ATP [cytosol] + alpha-linolenate [cytosol] → ADP [cytosol] + H+ [cytosol] + phosphate [cytosol] + alpha-linolenate [extracellular space]. ATP-binding Cassette (ABC) TCDB:3.A.1.211.1, encoded by ABCA1. PMID 16858612.
- gamma-linolenate [extracellular space] ⇌ gamma-linolenate [cytosol]. fatty acid transport via diffusion, encoded by SLC27A5. PMID 11788354, 12864740.
- H2O [cytosol] + ATP [cytosol] + gamma-linolenate [cytosol] → ADP [cytosol] + H+ [cytosol] + phosphate [cytosol] + gamma-linolenate [extracellular space]. ATP-binding Cassette (ABC) TCDB:3.A.1.211.1, encoded by ABCA1. PMID 16858612.
- Nicotinate [extracellular space] → Nicotinate [cytosol]. Nicotinic acid uptake, no gene assigned.
- Nicotinate [cytosol] → Nicotinate [extracellular space]. release of nicotinate at the basolateral surface, no gene assigned. PMID 21749321. diffusion process. Hypothetically created. Nothing much is known about nicain exit from the enterocytes.
- H+ [extracellular space] + Nicotinate [extracellular space] → H+ [cytosol] + Nicotinate [cytosol]. Transport of Nicotinate, encoded by SLC22A13. PMID 18411268, 15728713, 21749321. nicotinate is essential for life expansion, needs to be re-absorbed. Can be either obtainedfrom diet, from tryptophan or breakdown of proteins. Low pH is required for an efficient uptake. The orphan transporter is highly operative in PCT og kidneys. Some authors have also suggested involvement of SLC5A8 in niacin uptake when niacin is administered at high pharmacological doses (PMID: 21749321).
- Nicotinamide [extracellular space] → Nicotinamide [cytosol]. Nicotinamide acid uptake, no gene assigned. PMID 12069599, 1463467. SAB mechanism copied from nac--not certain
- Nicotinamide [cytosol] → Nicotinamide [extracellular space]. release of nicotinamide at the basolateral surface, no gene assigned. PMID 21749321. diffusion process. Hypothetically created. Nothing much is known about nicain exit from the enterocytes.
- Nitric oxide [extracellular space] ⇌ Nitric oxide [cytosol]. NO transport (diffusion), no gene assigned. IT (06-16-04)
- Nitric oxide [cytosol] ⇌ Nitric oxide [extracellular space]. NODe, no gene assigned.
- 2 Sodium [extracellular space] + Norepinephrine [extracellular space] ⇌ 2 Sodium [cytosol] + Norepinephrine [cytosol]. Norepinephrine reversible transport in via sodium symport (1:2), encoded by (SLC6A2) or (SLC6A3). PMID 12719981.
- Norepinephrine [extracellular space] ⇌ Norepinephrine [cytosol]. Norepinephrine uniport, encoded by (SLC22A3) or (SLC22A2) or (SLC22A2) or (SLC22A1). PMID 12883891. SAB electrogenic, Na indepdendent & rev NJ
- H2O [cytosol] + ATP [cytosol] + Norepinephrine [cytosol] → ADP [cytosol] + H+ [cytosol] + phosphate [cytosol] + Norepinephrine [extracellular space]. Noradrenaline secretion via secretory vesicle (ATP driven), encoded by (SLC18A1) or (SLC18A2). PMID 12827358, 15383652. SAB This reaction represents the ATP driven secretion of nrpphr from the cell.  It leaves out the vesicle because that is not a compartment.  ATP:H ratio is assumed as 1:3 for vacuolar ATPase and substrate:h ratio is 1:2.  This gives a 3:2 ratio for substrate:ATP
- Protoheme [extracellular space] → Protoheme [cytosol]. heme transport, encoded by SLC46A1 or LRP1. PMID 16143108.
- Protoheme [cytosol] → Protoheme [extracellular space]. release of heme into the blood, encoded by (SLC46A1) or (FLVCR1). PMID 16865768. feline leukemia virus subgroup receptor c is responsible for heme transport into the protal blood.
- H2O [cytosol] + ATP [cytosol] + phylloquinone [extracellular space] → ADP [cytosol] + H+ [cytosol] + phosphate [cytosol] + phylloquinone [cytosol]. Phylloquinone transport, no gene assigned.
- phylloquinone [cytosol] → phylloquinone [extracellular space]. transport of vit K into lymph, no gene assigned. PMID 18841274. vit K release into lymph via chylomicrons
- H+ [extracellular space] + D-proline [extracellular space] ⇌ H+ [cytosol] + D-proline [cytosol]. D-proline reversible transport via proton symport, encoded by SLC36A1. PMID 11390972, 11959859. NCD SAB D form
- D-proline [cytosol] ⇌ D-proline [extracellular space]. D-proline transport, extracellular, no gene assigned. added during gap-filling. Diffusion into the blood is assumed.
- R total [extracellular space] ⇌ R total [cytosol]. RTOTAL transport, no gene assigned. PMID 14598172.
- stearidonic acid C18:4, n-3 [extracellular space] ⇌ stearidonic acid C18:4, n-3 [cytosol]. fatty acid transport via diffusion, no gene assigned. PMID 11788354, 12864740.
- H2O [cytosol] + ATP [cytosol] + stearidonic acid C18:4, n-3 [cytosol] → ADP [cytosol] + H+ [cytosol] + phosphate [cytosol] + stearidonic acid C18:4, n-3 [extracellular space]. ATP-binding Cassette (ABC) TCDB:3.A.1.211.1, encoded by ABCA1. PMID 16858612.
- triglyceride [extracellular space] ⇌ triglyceride [cytosol]. triacylglycerol transport, no gene assigned.
- triglyceride [cytosol] → triglyceride [extracellular space]. TAGHSTDe, no gene assigned. transported in chylomicrons into lymph
- H+ [cytosol] + Thiamin [extracellular space] ⇌ H+ [extracellular space] + Thiamin [cytosol]. Thiamine transport in via proton  antiport, encoded by (SLC19A3) or (SLC19A2).
- H2O [cytosol] + ATP [cytosol] + Thiamin [cytosol] → ADP [cytosol] + H+ [cytosol] + phosphate [cytosol] + Thiamin [extracellular space]. thiamine exit from the neterocytes, no gene assigned. PMID 10964259, 8254515, 12645798. thiamine exit from the enterocytes, depends on sodium and energy mediated by Na/K ATPase. Thiamine exit is directly coupled to ATP hydrolysis (PMID: 12645798).
- tetradecanoate (n-C14:0) [extracellular space] ⇌ tetradecanoate (n-C14:0) [cytosol]. tetradecanoate (transport), encoded by SLC27A2. PMID 10811962, 11161786.
- H2O [cytosol] + ATP [cytosol] + tetradecanoate (n-C14:0) [cytosol] → ADP [cytosol] + H+ [cytosol] + phosphate [cytosol] + tetradecanoate (n-C14:0) [extracellular space]. ATP-binding Cassette (ABC) TCDB:3.A.1.211.1, encoded by ABCA1. PMID 16858612.
- ATP [cytosol] + CoA [cytosol] + tetradecanoate (n-C14:0) [extracellular space] → AMP [cytosol] + Diphosphate [cytosol] + Tetradecanoyl-CoA (n-C14:0CoA) [cytosol]. uptake of uptake of Hexadecanoate by the enterocytes by the enterocytes, no gene assigned. PMID 10518211, 20086080, 12856180.
- calciol [cytosol] → calciol [extracellular space]. Vitamin D3 release, no gene assigned. I am not sure how vitamin D3 is released from Skin cells based on Vitamins, G.F.M. Ball,2004, Blackwell publishing, 1st ed (book) pg.193 IT
- calciol [extracellular space] → calciol [cytosol]. Vitamin D3 uptake, encoded by GOT2 or CD36. I am not sure how vitamin D3 is taken up  from peripheral cells based on Vitamins, G.F.M. Ball,2004, Blackwell publishing, 1st ed (book) pg.193 IT
- cholesterol ester [extracellular space] ⇌ cholesterol ester [cytosol]. cholesterol ester transporter, no gene assigned. PMID 12840657.
- cholesterol ester [cytosol] → cholesterol ester [extracellular space]. XOLEST2HSTDle, no gene assigned. transported in chylomicrons into lymph
- H2O + cholesterol ester → H+ + cholesterol + R total in the extracellular space. hydrolysis of cholesterol ester by cholesterol esterase (EC 3.1.1.13), encoded by LIPA.
- ATP [cytosol] + CoA [cytosol] + R total [extracellular space] → AMP [cytosol] + Diphosphate [cytosol] + R total Coenzyme A [cytosol]. uptake of Rtotal by enterocytes, encoded by SLC27A4. PMID 10518211, 20086080, 12856180. major intestinal fatty acid transport protein, may also act in co-ordination with acyl co-A synthetase. The transport is ATP driven, further the transporter itself has fatty acid activating enzymic properties (PMID: 12856180).
- Spermidine [cytosol] ⇌ Spermidine [extracellular space]. Active transport, no gene assigned. PMID 1526979.
- Spermidine [extracellular space] ⇌ Spermidine [cytosol]. SPMTDe, no gene assigned.
- H2O [cytosol] + ATP [cytosol] + caprate [cytosol] → ADP [cytosol] + H+ [cytosol] + phosphate [cytosol] + caprate [extracellular space]. ATP-binding Cassette (ABC) TCDB:3.A.1.211.1, encoded by ABCA1. PMID 16858612.
- caprate [extracellular space] → caprate [cytosol]. Proposed Fatty Acid Transporter (FAT) TCDB:4.C.1.1.5, no gene assigned. PMID 11023036, 12739169, 12856180, 12883891, 1554704, 18021224, 4553030, 793184, 8725559, 8781017.
- H2O [cytosol] + ATP [cytosol] + laurate [cytosol] → ADP [cytosol] + H+ [cytosol] + phosphate [cytosol] + laurate [extracellular space]. ATP-binding Cassette (ABC) TCDB:3.A.1.211.1, no gene assigned. PMID 16858612.
- laurate [extracellular space] → laurate [cytosol]. Proposed Fatty Acid Transporter (FAT) TCDB:4.C.1.1.5, no gene assigned. PMID 11023036, 12739169, 12856180, 12883891, 1554704, 18021224, 4553030, 793184, 8725559, 8781017.
- H+ [extracellular space] + Zinc [extracellular space] → H+ [cytosol] + Zinc [cytosol]. Zinc (Zn2+)-Iron (Fe2+) Permease (ZIP), TCDB:2.A.55.2.3, encoded by SLC11A1. PMID 14530970.
- Zinc [cytosol] → Zinc [extracellular space]. Cation Diffusion Facilitator (CDF) TCDB:2.A.4.2.3, encoded by SLC30A1. PMID 12748859.
- Adenosylcobalamin [cytosol] → Adenosylcobalamin [extracellular space]. release of B12 by simple diffusion, no gene assigned. binds to transcobalamin II within the enterocyte before relase into the portal blood.
- Adenosylcobalamin [extracellular space] → Adenosylcobalamin [cytosol]. transport of Adenosylcobalamin into the intestine, encoded by CBLIF and CUBN and AMN. Cobalamin binds intrinsic factor and then the complex binds cubilin and amnionless (that serve as anchors for the receptor). Even though megalin (MAG) and receptor-associated protein (RAP) can interact with CUB, the precise role if any, of these proteins in CUB-mediated absorption of IF-Cbl has not been determined (PMCID: PMC2809139). absorption of cobalamin can also occur by simple diffusion along the entire small intestine, this accounts for 1-3% of the dieatry vitamin, however significant role under pharmacological doses (G.F.M. Ball (2006) Vitamins their role in the human body, Blackwell p
- D-glucitol [extracellular space] → D-glucitol [cytosol]. diffusion of sorbitol into the enterocytes, no gene assigned. PMID 20522896.
- D-glucitol [cytosol] ⇌ D-glucitol [extracellular space]. D-sorbitol transport, extracellular, no gene assigned. added during gap-filling. Diffusion into the blood is assumed.